Reaction: UDP-alpha-D-glucose:N-acetyl-alpha-D-glucosaminyl-diphospho-ditrans,octacis-undecaprenol beta-1,3-glucosyltransferase
KEGG reaction R10434

[Equation]
UDP-glucose + N-Acetyl-D-glucosaminyldiphosphoundecaprenol <=> UDP + beta-D-Glc-(1->3)-alpha-D-GlcNAc-diphospho-ditrans,octacis-undecaprenol

[Compounds]
UDP (C00015, C9H14N2O12P2)
UDP-glucose (C00029, C15H24N2O17P2)
N-Acetyl-D-glucosaminyldiphosphoundecaprenol (C01289, C63H105NO12P2)
beta-D-Glc-(1->3)-alpha-D-GlcNAc-diphospho-ditrans,octacis-undecaprenol (C20619, C69H115NO17P2)

[Substrate-product pairs]
UDP / UDP-glucose (RC00005)
N-Acetyl-D-glucosaminyldiphosphoundecaprenol / beta-D-Glc-(1->3)-alpha-D-GlcNAc-diphospho-ditrans,octacis-undecaprenol (RC00049)

[Enzymes]
UDP-Glc:alpha-D-GlcNAc-glucosaminyl-diphosphoundecaprenol beta-1,3-glucosyltransferase (EC 2.4.1.305)

[Cross-references]
RHEA: 36758
